Resistance against oxidative and electrophile stress/ based on similarity

Organism: Bacillus subtilis 168
Source: SubtiWiki functional category

Parent categories: Lifestyles > Coping with stress

Genes and their functions:
- ydbD (BSU_04430): survival of ethanol stress
   reaction: 2 H2O2 => O2 + 2 H2O (according to UniProt)
- ydhU/1 (BSU_05890): unknown
- ygaF (BSU_08720): resistance against oxidative stress
   reaction: [protein]-dithiol + hydroperoxide => [protein]-disulfide + alcohol + H2O (according to UniProt)
- yjqC (BSU_12490): protection of the spore
   product: spore coat protein
   localization: inner spore coat, localization depends on safA [PMID 20451384, 22171814]
